Data on one enzyme class from the literature (BRENDA) (part 6 of 7)
Reaction and mechanism in Mus musculus: ATP + H2O + closed Cl- channel = ADP + phosphate + open Cl- channel (the conformation of nucleotide-binding domain 1 changes before that of nucleotide-binding domain 2 during channel opening. Nucleotide-binding domain dimerization does not proceed by a symmetric tweezer-like motion, but instead in an asymmetric fashion led by nucleotide-binding domain1) [Scott-Ward 2007]
Natural substrates and products in Mus musculus: ATP + H2O + closed Cl- channel -> ADP + phosphate + open Cl- channel (the enzyme is an ATP-binding cassette transporter that functions as a chloride channel. Channel gating occurs through ATP binding in an nucleotide-binding domain 1-nucleotide-binding domain 2 nucleotide sandwich that forms upon displacement of nucleotide-binding domain 1 regulatory segments) [Lewis 2004]; ATP + H2O + closed Cl- channel -> ADP + phosphate + open Cl- channel (CFTR is a Cl- channel) [Bijvelds 2009]; enzyme defects or inhibition lead to cystic fibrosis [Bijvelds 2009]; neither channel activation nor inhibition influence the pH in recycling endosomes nor immature phagosomes. Perturbations of the endo-lysosomal organelles pH homeostasis cannot be linked to the etiology of the cystic fibrosis lung disease, effect of CFTR deficiency in genetically matched respiratory epithelia and alveolar macrophages, overview. CFTR-independent endosomal and phagosomal acidification occurs in RAW macrophages [Barriere 2009]; ATP + H2O + closed Cl- channel -> ADP + phosphate + open Cl- channel [Xie 2016]
Substrates and products in Mus musculus: ATP + H2O + closed Cl- channel -> ADP + phosphate + open Cl- channel (chloride channel) [Sheppard 1999]
Metals and ions in Mus musculus: Ca2+ (stimulates) [Robert 2005]; K+ (activates CFTR in myocytes) [Robert 2005]
Activators (+) in Mus musculus: 5-hydroxytryptamine (activates CFTR in myocytes) [Robert 2005]; A23187 [Robert 2005]; cAMP (stimulates) [Robert 2005]; forskolin (stimulates, potentiation in the presence of genistein) [Robert 2005]; genistein (stimulates, potentiation in the presence of forskolin) [Robert 2005]; IBMX [Robert 2005]; isoproterenol (stimulates) [Robert 2005]; MPB-07 (stimulates) [Robert 2005]; MPB-91 (stimulates) [Robert 2005]; Vasoactive intestinal peptide (stimulates) [Robert 2005]; lubiprostone (lubiprostone enhances Cl- secretion across mouse ileum through a CFTR-dependent pathway and induces the secretory response in intestinal epithelium involving the enzyme. Lubiprostone enhances intestinal Cl- and fluid secretion via prostanoid receptor signaling, triggering activation of CFTR. The EP4-type prostanoid receptor antagonist L-161982 blocks the lubiprostone response) [Bijvelds 2009]; the channel activity of both wild type and G551D mutant enzyme is directly stimulated by mechanical perturbation induced by cell swelling at the single-channel, cellular, and tissue levels. The enzyme is also activated by membrane stretch [Xie 2016]
Inhibitors (-) in Mus musculus: CFTRinh-172 [Robert 2005]; diphenylamine-2,2'-dicarboxylic acid (fully inhibits) [Robert 2005]; glibenclamide (fully inhibits) [Robert 2005]; not inhibited by calixarene [Robert 2005]; inhibition of the enzyme with inhibitor CFTRinh172 and transfection with CFTR-specific siRNAs in DC2 cells reduces basal and forskolin-activated ATP release [Ruan 2012]; CFTRinh-172 (specific inhibitor) [Xie 2016]; glybenclamide [Xie 2016]; GlyH-101 (specific inhibitor) [Xie 2016]; 4,4'-diisothiocyano-2,29-stilbenedisulfonic acid and tamoxifen have little effect on enzyme activity [Xie 2016]
Function in Mus musculus: malfunction (inhibition or knockdown of CFTR inhibits ATP release from mouse epididymal principal cells. Inhibition of CFTR reduces ATP release into the lumen of cauda epididymis in mice in vivo. Defective ATP signalling in the epididymis might contribute to dysfunction of the male reproductive tract associated with CFTR mutations. Given that mutations in CFTR are a leading cause of male infertility, defective ATP signalling in the epididymis might contribute to dysfunction of the male reproductive tract associated with these mutations) [Ruan 2012]; physiological function (involvement of the enzyme in the regulation of ATP release from epithelial principal cells in the cauda epididymidis, ATP secretion into the lumen of the cauda epididymal tubule. Extracellular ATP is a key modulator of epididymal function, regulating both transepithelial transport) [Ruan 2012]; physiological function (the channel activity of the enzyme is required for epithelial regulatory volume decrease) [Xie 2016]
Localisation in Mus musculus: membrane [Robert 2005, Bijvelds 2009, Barriere 2009, Ruan 2012]; endosome (recycling) [Barriere 2009]; phagosome (immature, internalized CFTR traverses the immature phagosome) [Barriere 2009]
Source tissue in Mus musculus: aorta [Robert 2005]; myocyte [Robert 2005]; vascular smooth muscle cell [Robert 2005]; ileum [Bijvelds 2009]; intestinal epithelium [Bijvelds 2009]; intestine [Bijvelds 2009]; epithelium (respiratory epithelia) [Barriere 2009]; lung (respiratory epithelia) [Barriere 2009]; macrophage (peritoneal) [Barriere 2009]; cauda epididymis [Ruan 2012]; epithelial cell (primary cultures of epididymal epithelial cells) [Ruan 2012]; plasmacytoid T-lymphocyte (an immortalized epididymal cell line, quantitative enzyme expression analysis, overview) [Ruan 2012]; duodenum [Xie 2016]; small intestine [Xie 2016]
Variants in Mus musculus: CFTR knockout mice B6, aortas significantly more constricted than control arteries, less sensitive to the relaxing action of VIP, and fail to relax in the presence of CFTR activators [Robert 2005]; construction of human-murine CFTR chimeras with sequences from nucleotide-binding domain 1, nucleotide-binding domain 2, or the regulatory domain of human CFTR replaced by the equivalent regions of murine CFTR. The gating behavior of human-murine regulatory domain and human CFTR are indistinguishable, whereas human-murine nucleotide-binding domain 1 and human-murine nucleotide-binding domain 2 have subtle effects on channel gating, prolonging both burst duration and interburst interval. By contrast, human-murine nucleotide-binding domain1-2, containing both nucleotide-binding domains of murine CFTR, reproduces the gating behavior of the subconductance state of murine CFTR, which has dramatically prolonged channel openings [Scott-Ward 2007]; CFTR complementation of cystic fibrosis respiratory epithelia has no effect on the endosomal pH [Barriere 2009]; G551D (the mutation impairs ATP hydrolysis and thereby makes the enzyme refractory to cAMP stimulation) [Xie 2016]
Subunits in Mus musculus: x * 160000, SDS-PAGE [Ruan 2012]
Molecular weight in Mus musculus: 160000 Da (x * 160000, SDS-PAGE) [Ruan 2012]
Crystal structure in Mus musculus: native and selenomethionyl nucleotide-binding domain 1, hanging-drop vapor-diffusion method [Lewis 2004]
Cloning in Mus musculus: expression of wild-type nucleotide-binding domain 1 und a mutated version, K464A, in Escherichia coli [Lewis 2004]; transient expression of CFTR in RAW macrophages [Barriere 2009]; quantitative PCR-based enzyme expression analysis [Ruan 2012]
Application in Mus musculus: medicine (novel mechanism for regulation of the vascular tone by cAMP-dependent CFTR chloride channels in vascular smooth muscle cells) [Robert 2005]
Substrates and products in Rattus norvegicus: ATP + H2O + closed Cl- channel -> ADP + phosphate + open Cl- channel (ATPase activity is much higher at NBD1 than NBD2 of CFTR, ATPase activity is not strictly required for its channel activity) [Hanrahan 2004]
Metals and ions in Rattus norvegicus: Mg2+ (needed for ATP hydrolysis) [Hanrahan 2004]
Activators (+) in Rattus norvegicus: estrogen (high amounts upregulate CFTR expression) [Ajonuma 2005]
Inhibitors (-) in Rattus norvegicus: Antibody (inhibits CFTR, alleviation of ovarian hyperstimulation syndrome symptoms) [Ajonuma 2005]; progesterone (supresses CFTR expression, alleviation of ovarian hyperstimulation syndrome symptoms) [Ajonuma 2005]; CFTRinh-172 (acidosis-induced ATP efflux from the perfused muscle is abolished by inhibitor CFTRinh-172) [Tu 2010]
Function in Rattus norvegicus: physiological function (depression of the intracellular pH of skeletal muscle cells stimulates ATP efflux, and CFTR plays an important role in the release mechanism) [Tu 2010]
Localisation in Rattus norvegicus: membrane [Hanrahan 2004]
Source tissue in Rattus norvegicus: ovary [Ajonuma 2005]; uterus [Ajonuma 2005]; intestine [Hanrahan 2004]; in secretory serous cells of the submucosal glands of the airway [Hanrahan 2004]; pancreatic duct [Hanrahan 2004]; intestinal epithelium [Tu 2010]; no expression in intestine [Tu 2010]; skeletal muscle (infusion of lactic acid to the perfused hindlimb muscles of anaesthetised rats produces dose-dependent decreases in pH and increases in the interstitial ATP of extensor digitorum longus muscle. Acidosis-induced ATP efflux from the perfused muscle is abolished by inhibitor CFTRinh-172, or glibenclamide. Silencing of the CFTR gene using an siRNA abolishes the acidosis-induced increase inATP release from cultured myoblasts) [Tu 2010]
Variants in Rattus norvegicus: CFTR mutants tm1Unc, no detectable ovarian hyperstimulation syndrome symptoms by ovarian hyperstimulation [Ajonuma 2005]; G551D (channel does not open in response to phosphorylation by protein kinase) [Hanrahan 2004]
Application in Rattus norvegicus: medicine (CFTR is involved in the pathogenesis of ovarian hyperstimulation syndrome by reproduction treatments, upon ovarian hyperstimulation enhanced CFTR expression and channel activity) [Ajonuma 2005]; CFTR is a an ATP-dependent chloride channel, tightly regulated by phosphorylation, two distinct gating modes with one dependent on hydrolysis and the other requiring only stable ATP binding [Hanrahan 2004]
Substrates and products in Trichosurus vulpecula: ATP + H2O + closed Cl- channel -> ADP + phosphate + open Cl- channel [Demmers 2010]
Function in Trichosurus vulpecula: physiological function (expressed possum CFTR functions as a Cl- channel activated by cAMP-dependent phosphorylation) [Demmers 2010]
Source tissue in Trichosurus vulpecula: colon (transcript detected) [Demmers 2010]; epididymis (transcript detected) [Demmers 2010]; ileum (transcript detected) [Demmers 2010]; intestine (transcript detected) [Demmers 2010]; lung (transcript detected) [Demmers 2010]; ovary (transcript detected) [Demmers 2010]; pancreas (transcript detected) [Demmers 2010]; trachea (transcript detected) [Demmers 2010]; uterus (transcript detected) [Demmers 2010]
Post-translational modification in Trichosurus vulpecula: phosphoprotein (enzyme gets activated by cAMP-dependent phosphorylation) [Demmers 2010]
Molecular weight in Trichosurus vulpecula: 168200 Da (calculated from cDNA) [Demmers 2010]
Cloning in Trichosurus vulpecula: expressed in Fischer rat thyroid (FRT) cells [Demmers 2010]

Enzyme: EC 5.6.1.6: channel-conductance-controlling ATPase.
Names used in Homo sapiens: CFTR [Ramjeesingh 2001, Ketchum 2004, Kogan 2001, Kidd Jackie 2004, Fang 2006, van Barneveld 2006, Fuller 2005, Galietta 2004, Himmel 2004, Linsdell 2006, Yan 2004, Rosenberg 2004, Fischer 2004, Csanady 2005a, Csanady 2005b, Carvalho-Oliveira 2004, Bajmoczi 2009, Aleksandrov 2008, Sun 2008, Bijvelds 2009, He 2008, Mio 2008, Segal 2008, Wang 2009, Huang 2009]; CFTR [Hwang 2009, Rosser 2008, Barriere 2009, Wellhauser 2009, Muallem 2009, Jordan 2008, Midha 2010, Lewis 2010, Kelly 2010, Gout 2012, Wang 2015, Zhang 2015, Cui 2013, Randak 2013, Wei 2014, Dong 2015, Corradi 2015, Lin 2014, Gao 2015, Aleksandrov 2018, Hildebrandt 2017, Odera 2018, El Hiani 2016, Moran 2017, Hoffmann 2018]; CFTR [Linsdell 2018, Wei 2016, Xie 2016, Wang 2016, Zwick 2016, Ehrhardt 2016, Wang 2018, Chen 2017]; cystic fibrosis transmembrane conductance regulator [Ramjeesingh 2001, Ketchum 2004, Kogan 2001, Kidd Jackie 2004, van Barneveld 2006, Fuller 2005, Galietta 2004, Himmel 2004, Linsdell 2006, Yan 2004, Rosenberg 2004, Fischer 2004, Csanady 2005a, Csanady 2005b, Carvalho-Oliveira 2004, Bajmoczi 2009, Aleksandrov 2008, Sun 2008, Bijvelds 2009, He 2008, Mio 2008, Fatehi 2008, Segal 2008, Huang 2009, Rosser 2008]; cystic fibrosis transmembrane conductance regulator [Barriere 2009, Wellhauser 2009, Muallem 2009, Jordan 2008, Midha 2010, Gout 2012, Wang 2015, Zhang 2015, Cui 2013, Randak 2013, Dong 2015, Corradi 2015, Gao 2015, Aleksandrov 2018, Hildebrandt 2017, Odera 2018, El Hiani 2016, Moran 2017, Hoffmann 2018, Linsdell 2018, Wei 2016, Xie 2016, Wang 2016, Zwick 2016, Ehrhardt 2016]; cystic fibrosis transmembrane conductance regulator [Wang 2018, Chen 2017]; CFTR Cl- channel [Vergani 2003]; CFTR belongs to an ATP-binding cassette superfamily [Mio 2008]; cystic fibrosis conductance regulator [Wang 2009]; the enzyme belongs to the ATP-binding cassette transporter superfamily [Wang 2009]; CFTR is a member of the ATP-binding cassette (ABC) transporter superfamily [Rosser 2008]; CFTR belongs to the ATP-binding cassette superfamily [Muallem 2009]; CFTR is a member of the ATP-binding cassette, ABC, transporter superfamily [Jordan 2008]; ABCC7 [Bai 2011, Hildebrandt 2017, Moran 2017, Linsdell 2018, Zwick 2016]; CFTR channel [Wei 2014]; transmembrane domains of cystic fibrosis transmembrane conductance regulator [Wei 2014]; transmembrane domains of cystic fibrosis transmembrane conductance regulator channel [Wei 2014]
Protein in Mus musculus: studied in [Sheppard 1999, Lewis 2004, Robert 2005, Barriere 2009, Xie 2016]; isoform CFTR [Scott-Ward 2007]; wild-type mice, Cftr-null mice, homozygous F508del mice, and Cftr-/- littermates [Bijvelds 2009]; Cftr (P26361) [Ruan 2012]
Names used in Mus musculus: CFTR [Lewis 2004, Robert 2005, Bijvelds 2009, Barriere 2009, Ruan 2012, Xie 2016]; cystic fibrosis transmembrane conductance regulator [Lewis 2004, Bijvelds 2009, Barriere 2009, Xie 2016]
Protein in Rattus norvegicus: studied in [Ajonuma 2005, Hanrahan 2004, Tu 2010]
Names used in Rattus norvegicus: CFTR [Ajonuma 2005, Hanrahan 2004]; cystic fibrosis transmembrane conductance regulator [Ajonuma 2005, Hanrahan 2004]
Protein in Trichosurus vulpecula: CFTR (Q5D1Z7) [Demmers 2010]
Names used in Trichosurus vulpecula: CFTR [Demmers 2010]; cystic fibrosis transmembrane conductance regulator [Demmers 2010]

References:
[Sheppard 1999] Sheppard, D.N.; Welsh, M.J. Structure and function of the CFTR chloride channel (1999), Physiol. Rev., 79, S23-45.
[Ramjeesingh 2001] Ramjeesingh, M.; Li, C.; Kogan, I.; Wang, Y.; Huan, L.J.; Bear, C.E. A monomer is the minimum functional unit required for channel and ATPase activity of the cystic fibrosis transmembrane conductance regulator (2001), Biochemistry, 40, 10700-10706.
[Ketchum 2004] Ketchum, C.J.; Rajendrakumar, G.V.; Maloney, P.C. Characterization of the adenosinetriphosphatase and transport activities of purified cystic fibrosis transmembrane conductance regulator (2004), Biochemistry, 43, 1045-1053.
[Lewis 2004] Lewis, H.A.; Buchanan, S.G.; Burley, S.K.; Conners, K.; Dickey, M.; Dorwart, M.; Fowler, R.; Gao, X.; Guggino, W.B.; Hendrickson, W.A.; Hunt, J.F.; Kearins, M.C.; Lorimer, D.; Maloney, P.C.; Post, K.W.; Rajashankar, K.R.; Rutter, M.E.; Sauder, J.M.; Shriver, S.; Thibodeau, P.H.; Thomas, P.J.; Zhang, M.; Zhao, X.; Emtage, S. Structure of nucleotide-binding domain 1 of the cystic fibrosis transmembrane conductance regulator (2004), EMBO J., 23, 282-293.
[Kogan 2001] Kogan, I.; Ramjeesingh, M.; Huan, L.J.; Wang, Y.; Bear, C.E. Perturbation of the pore of the cystic fibrosis transmembrane conductance regulator (CFTR) inhibits its ATPase activity (2001), J. Biol. Chem., 276, 11575-11581.
[Kidd Jackie 2004] Kidd Jackie, F.; Ramjeesingh, M.; Stratford, F.; Huan, L.J.; Bear Christine, E. A heteromeric complex of the two nucleotide binding domains of cystic fibrosis transmembrane conductance regulator (CFTR) mediates ATPase activity (2004), J. Biol. Chem., 279, 41664-41669.
[Vergani 2003] Vergani, P.; Nairn, A.C.; Gadsby, D.C. On the mechanism of MgATP-dependent gating of CFTR Cl- channels (2003), J. Gen. Physiol., 121, 17-36.
[Fang 2006] Fang, X.; Song, Y.; Hirsch, J.; Galietta, L.J.; Pedemonte, N.; Zemans, R.L.; Dolganov, G.; Verkman, A.S.; Matthay, M.A. Contribution of CFTR to apical-basolateral fluid transport in cultured human alveolar epithelial type II cells (2006), Am. J. Physiol. Lung Cell Mol. Physiol., 290, L242-L249.
[van Barneveld 2006] van Barneveld, A.; Stanke, F.; Ballmann, M.; Naim, H.Y.; Tuemmler, B. Ex vivo biochemical analysis of CFTR in human rectal biopsies (2006), Biochim. Biophys. Acta, 1762, 393-397.
[Fuller 2005] Fuller, M.D.; Zhang, Z.R.; Cui, G.; McCarty, N.A. The block of CFTR by scorpion venom is state-dependent (2005), Biophys. J., 89, 3960-3975.
[Galietta 2004] Galietta, L.J.; Moran, O. Identification of CFTR activators and inhibitors: chance or design? (2004), Curr. Opin. Pharmacol., 4, 497-503.
[Himmel 2004] Himmel, B.; Nagel, G. Protein kinase-independent activation of CFTR by phosphatidylinositol phosphates (2004), EMBO Rep., 5, 85-90.
[Linsdell 2006] Linsdell, P. Mechanism of chloride permeation in the cystic fibrosis transmembrane conductance regulator chloride channel (2006), Exp. Physiol., 91, 123-129.
[Yan 2004] Yan, W.; Samaha, F.F.; Ramkumar, M.; Kleyman, T.R.; Rubenstein, R.C. Cystic fibrosis transmembrane conductance regulator differentially regulates human and mouse epithelial sodium channels in Xenopus oocytes (2004), J. Biol. Chem., 279, 23183-23192.
[Rosenberg 2004] Rosenberg, M.F.; Kamis, A.B.; Aleksandrov, L.A.; Ford, R.C.; Riordan, J.R. Purification and crystallization of the cystic fibrosis transmembrane conductance regulator (CFTR) (2004), J. Biol. Chem., 279, 39051-39057.
[Fischer 2004] Fischer, H.; Machen, T.E.; Widdicombe, J.H.; Carlson, T.J.; King, S.R.; Chow, J.W.; Illek, B. A novel extract SB-300 from the stem bark latex of Croton lechleri inhibits CFTR-mediated chloride secretion in human colonic epithelial cells (2004), J. Ethnopharmacol., 93, 351-357.
[Csanady 2005a] Csanady, L.; Seto-Young, D.; Chan, K.W.; Cenciarelli, C.; Angel, B.B.; Qin, J.; McLachlin, D.T.; Krutchinsky, A.N.; Chait, B.T.; Nairn, A.C.; Gadsby, D.C. Preferential phosphorylation of R-domain Serine 768 dampens activation of CFTR channels by PKA (2005), J. Gen. Physiol., 125, 171-186.
[Csanady 2005b] Csanady, L.; Chan, K.W.; Nairn, A.C.; Gadsby, D.C. Functional roles of nonconserved structural segments in CFTRs NH2-terminal nucleotide binding domain (2005), J. Gen. Physiol., 125, 43-55.
[Carvalho-Oliveira 2004] Carvalho-Oliveira, I.; Efthymiadou, A.; Malho, R.; Nogueira, P.; Tzetis, M.; Kanavakis, E.; Amaral, M.D.; Penque, D. CFTR localization in native airway cells and cell lines expressing wild-type or F508del-CFTR by a panel of different antibodies (2004), J. Histochem. Cytochem., 52, 193-203.
[Robert 2005] Robert, R.; Norez, C.; Becq, F. Disruption of CFTR chloride channel alters mechanical properties and cAMP-dependent Cl- transport of mouse aortic smooth muscle cells (2005), J. Physiol., 568, 483-495.
[Ajonuma 2005] Ajonuma, L.C.; Tsang, L.L.; Zhang, G.H.; Wong, C.H.; Lau, M.C.; Ho, L.S.; Rowlands, D.K.; Zhou, C.X.; Ng, C.P.; Chen, J.; Xu, P.H.; Zhu, J.X.; Chung, Y.W.; Chan, H.C. Estrogen-induced abnormally high cystic fibrosis transmembrane conductance regulator expression results in ovarian hyperstimulation syndrome (2005), Mol. Endocrinol., 19, 3038-3044.
[Hanrahan 2004] Hanrahan, J.W.; Wioland, M.A. Revisiting cystic fibrosis transmembrane conductance regulator structure and function (2004), Proc. Am. Thorac. Soc., 1, 17-21.
[Scott-Ward 2007] Scott-Ward, T.S.; Cai, Z.; Dawson, E.S.; Doherty, A.; Da Paula, A.C.; Davidson, H.; Porteous, D.J.; Wainwright, B.J.; Amaral, M.D.; Sheppard, D.N.; Boyd, A.C. Chimeric constructs endow the human CFTR Cl- channel with the gating behavior of murine CFTR (2007), Proc. Natl. Acad. Sci. USA, 104, 16365-16370.
[Bajmoczi 2009] Bajmoczi, M.; Gadjeva, M.; Alper, S.L.; Pier, G.; Golan, D.E. Cystic fibrosis transmembrane conductance regulator and caveolin-1 regulate epithelial cell internalization of Pseudomonas aeruginosa (2009), Am. J. Physiol. Cell Physiol., 297, C263-C277.
[Aleksandrov 2008] Aleksandrov, L.; Aleksandrov, A.; Riordan, J.R. Mg2+-dependent ATP occlusion at the first nucleotide-binding domain (NBD1) of CFTR does not require the second (NBD2) (2008), Biochem. J., 416, 129-136.
[Sun 2008] Sun, F.; Mi, Z.; Condliffe, S.B.; Bertrand, C.A.; Gong, X.; Lu, X.; Zhang, R.; Latoche, J.D.; Pilewski, J.M.; Robbins, P.D.; Frizzell, R.A. Chaperone displacement from mutant cystic fibrosis transmembrane conductance regulator restores its function in human airway epithelia (2008), FASEB J., 22, 3255-3263.
[Bijvelds 2009] Bijvelds, M.J.; Bot, A.G.; Escher, J.C.; de Jonge, H.R. Activation of intestinal Cl- secretion by lubiprostone requires the cystic fibrosis transmembrane conductance regulator (2009), Gastroenterology, 137, 976-985.
[He 2008] He, L.; Aleksandrov, A.A.; Serohijos, A.W.; Hegedus, T.; Aleksandrov, L.A.; Cui, L.; Dokholyan, N.V.; Riordan, J.R. Multiple membrane-cytoplasmic domain contacts in the cystic fibrosis transmembrane conductance regulator (CFTR) mediate regulation of channel gating (2008), J. Biol. Chem., 283, 26383-26390.
[Mio 2008] Mio, K.; Ogura, T.; Mio, M.; Shimizu, H.; Hwang, T.C.; Sato, C.; Sohma, Y. Three-dimensional reconstruction of human cystic fibrosis transmembrane conductance regulator chloride channel revealed an ellipsoidal structure with orifices beneath the putative transmembrane domain (2008), J. Biol. Chem., 283, 30300-30310.
[Fatehi 2008] Fatehi, M.; Linsdell, P. State-dependent access of anions to the cystic fibrosis transmembrane conductance regulator chloride channel pore (2008), J. Biol. Chem., 283, 6102-6109.
[Segal 2008] Segal, I.; Yaakov, Y.; Adler, S.N.; Blau, H.; Broide, E.; Santo, M.; Yahav, Y.; Klar, A.; Lerner, A.; Aviram, M.; Ellis, I.; Mountford, R.; Shteyer, E.; Kerem, E.; Wilschanski, M. Cystic fibrosis transmembrane conductance regulator ion channel function testing in recurrent acute pancreatitis (2008), J. Clin. Gastroenterol., 42, 810-814.
[Wang 2009] Wang, X.; Bompadre, S.G.; Li, M.; Hwang, T.C. Mutations at the signature sequence of CFTR create a Cd(2+)-gated chloride channel (2009), J. Gen. Physiol., 133, 69-77.
[Huang 2009] Huang, S.Y.; Bolser, D.; Liu, H.Y.; Hwang, T.C.; Zou, X. Molecular modeling of the heterodimer of human CFTRs nucleotide-binding domains using a protein-protein docking approach (2009), J. Mol. Graph. Model., 27, 822-828.
[Hwang 2009] Hwang, T.C.; Sheppard, D.N. Gating of the CFTR Cl- channel by ATP-driven nucleotide-binding domain dimerisation (2009), J. Physiol., 587, 2151-2161.
[Rosser 2008] Rosser, M.F.; Grove, D.E.; Chen, L.; Cyr, D.M. Assembly and misassembly of cystic fibrosis transmembrane conductance regulator: folding defects caused by deletion of F508 occur before and after the calnexin-dependent association of membrane spanning domain (MSD) 1 and MSD2 (2008), Mol. Biol. Cell, 19, 4570-4579.
[Barriere 2009] Barriere, H.; Bagdany, M.; Bossard, F.; Okiyoneda, T.; Wojewodka, G.; Gruenert, D.; Radzioch, D.; Lukacs, G.L. Revisiting the role of CFTR and counterion permeability in the pH regulation of endocytic organelles (2009), Mol. Biol. Cell, 20, 3125-3141.
[Wellhauser 2009] Wellhauser, L.; Chiaw, P.K.; Pasyk, S.; Li, C.; Ramjeesingh, M.; Bear, C.E. A small-molecule modulator interacts directly with DELTAPhe508-CFTR to modify its ATPase activity and conformational stability (2009), Mol. Pharmacol., 75, 1430-1438.
[Muallem 2009] Muallem, D.; Vergani, P. Review. ATP hydrolysis-driven gating in cystic fibrosis transmembrane conductance regulator (2009), Philos. Trans. R. Soc. Lond. B Biol. Sci., 364, 247-255.
[Jordan 2008] Jordan, I.K.; Kota, K.C.; Cui, G.; Thompson, C.H.; McCarty, N.A. Evolutionary and functional divergence between the cystic fibrosis transmembrane conductance regulator and related ATP-binding cassette transporters (2008), Proc. Natl. Acad. Sci. USA, 105, 18865-18870.
[Midha 2010] Midha, S.; Khajuria, R.; Shastri, S.; Kabra, M.; Garg, P.K. Idiopathic chronic pancreatitis in India: phenotypic characterisation and strong genetic susceptibility due to SPINK1 and CFTR gene mutations (2010), Gut, 59, 800-807.
[Demmers 2010] Demmers, K.J.; Carter, D.; Fan, S.; Mao, P.; Maqbool, N.J.; McLeod, B.J.; Bartolo, R.; Butt, A.G. Molecular and functional characterization of the cystic fibrosis transmembrane conductance regulator from the Australian common brushtail possum, Trichosurus vulpecula (2010), J. Comp. Physiol. B, 180, 545-561.
[Lewis 2010] Lewis, H.A.; Wang, C.; Zhao, X.; Hamuro, Y.; Conners, K.; Kearins, M.C.; Lu, F.; Sauder, J.M.; Molnar, K.S.; Coales, S.J.; Maloney, P.C.; Guggino, W.B.; Wetmore, D.R.; Weber, P.C.; Hunt, J.F. Structure and dynamics of NBD1 from CFTR characterized using crystallography and hydrogen/deuterium exchange mass spectrometry (2010), J. Mol. Biol., 396, 406-430.
[Kelly 2010] Kelly, M.; Trudel, S.; Brouillard, F.; Bouillaud, F.; Colas, J.; Nguyen-Khoa, T.; Ollero, M.; Edelman, A.; Fritsch, J. Cystic fibrosis transmembrane regulator inhibitors CFTR(inh)-172 and GlyH-101 target mitochondrial functions, independently of chloride channel inhibition (2010), J. Pharmacol. Exp. Ther., 333, 60-69.
[Bai 2011] Bai, Y.; Li, M.; Hwang, T.C. Structural basis for the channel function of a degraded ABC transporter, CFTR (ABCC7) (2011), J. Gen. Physiol., 138, 495-507.
[Tu 2010] Tu, J.; Le, G.; Ballard, H.J. Involvement of the cystic fibrosis transmembrane conductance regulator in the acidosis-induced efflux of ATP from rat skeletal muscle (2010), J. Physiol., 588, 4563-4578.
[Gout 2012] Gout, T. Role of ATP binding and hydrolysis in the gating of the cystic fibrosis transmembrane conductance regulator (2012), Ann. Thorac. Med., 7, 115-121.
[Wang 2015] Wang, G. Molecular basis for Fe(III)-independent curcumin potentiation of cystic fibrosis transmembrane conductance regulator activity (2015), Biochemistry, 54, 2828-2840.
[Zhang 2015] Zhang, J.; Hwang, T.C. The fifth transmembrane segment of cystic fibrosis transmembrane conductance regulator contributes to its anion permeation pathway (2015), Biochemistry, 54, 3839-3850.
[Cui 2013] Cui, G.; Freeman, C.S.; Knotts, T.; Prince, C.Z.; Kuang, C.; McCarty, N.A. Two salt bridges differentially contribute to the maintenance of cystic fibrosis transmembrane conductance regulator (CFTR) channel function (2013), J. Biol. Chem., 288, 20758-20767.
[Randak 2013] Randak, C.O.; Dong, Q.; Ver Heul, A.R.; Elcock, A.H.; Welsh, M.J. ATP and AMP mutually influence their interaction with the ATP-binding cassette (ABC) adenylate kinase cystic fibrosis transmembrane conductance regulator (CFTR) at separate binding sites (2013), J. Biol. Chem., 288, 27692-27701.
[Wei 2014] Wei, S.; Roessler, B.C.; Chauvet, S.; Guo, J.; Hartman, J.L.; Kirk, K.L. Conserved allosteric hot spots in the transmembrane domains of cystic fibrosis transmembrane conductance regulator (CFTR) channels and multidrug resistance protein (MRP) pumps (2014), J. Biol. Chem., 289, 19942-19957.
[Dong 2015] Dong, Q.; Ernst, S.E.; Ostedgaard, L.S.; Shah, V.S.; Ver Heul, A.R.; Welsh, M.J.; Randak, C.O. Mutating the conserved Q-loop glutamine 1291 selectively disrupts adenylate kinase-dependent channel gating of the ATP-binding cassette (ABC) adenylate kinase cystic fibrosis transmembrane conductance regulator (CFTR) and reduces channel function in prima (2015), J. Biol. Chem., 290, 14140-14153.
[Corradi 2015] Corradi, V.; Vergani, P.; Tieleman, D.P. Cystic fibrosis transmembrane conductance regulator (CFTR): closed and open state channel models (2015), J. Biol. Chem., 290, 22891-22906.
[Lin 2014] Lin, W.Y.; Jih, K.Y.; Hwang, T.C. A single amino acid substitution in CFTR converts ATP to an inhibitory ligand (2014), J. Gen. Physiol., 144, 311-320.
[Ruan 2012] Ruan, Y.C.; Shum, W.W.; Belleannee, C.; Da Silva, N.; Breton, S. ATP secretion in the male reproductive tract: essential role of CFTR (2012), J. Physiol., 590, 4209-4222.
[Gao 2015] Gao, X.; Hwang, T.C. Localizing a gate in CFTR (2015), Proc. Natl. Acad. Sci. USA, 112, 2461-2466.
[Aleksandrov 2018] Aleksandrov, L.A.; Fay, J.F.; Riordan, J.R. R-domain phosphorylation by protein kinase A stimulates dissociation of unhydrolyzed ATP from the first nucleotide-binding site of the cystic fibrosis transmembrane conductance regulator (2018), Biochemistry, 57, 5073-5075 .
[Hildebrandt 2017] Hildebrandt, E.; Khazanov, N.; Kappes, J.C.; Dai, Q.; Senderowitz, H.; Urbatsch, I.L. Specific stabilization of CFTR by phosphatidylserine (2017), Biochim. Biophys. Acta, 1859, 289-293 .
[Odera 2018] Odera, M.; Furuta, T.; Sohma, Y.; Sakurai, M. Molecular dynamics simulation study on the structural instability of the most common cystic fibrosis-associated mutant DELTAF508-CFTR (2018), Biophys. Physicobiol., 15, 33-44 .
[El Hiani 2016] El Hiani, Y.; Negoda, A.; Linsdell, P. Cytoplasmic pathway followed by chloride ions to enter the CFTR channel pore (2016), Cell. Mol. Life Sci., 73, 1917-1925 .
[Moran 2017] Moran, O. The gating of the CFTR channel (2017), Cell. Mol. Life Sci., 74, 85-92 .
[Hoffmann 2018] Hoffmann, B.; Elbahnsi, A.; Lehn, P.; Decout, J.L.; Pietrucci, F.; Mornon, J.P.; Callebaut, I. Combining theoretical and experimental data to decipher CFTR 3D structures and functions (2018), Cell. Mol. Life Sci., 75, 3829-3855 .
[Linsdell 2018] Linsdell, P. Cystic fibrosis transmembrane conductance regulator (CFTR) Making an ion channel out of an active transporter structure (2018), Channels, 12, 284-290 .
[Wei 2016] Wei, S.; Roessler, B.C.; Icyuz, M.; Chauvet, S.; Tao, B.; Hartman, J.L.; Kirk, K.L. Long-range coupling between the extracellular gates and the intracellular ATP binding domains of multidrug resistance protein pumps and cystic fibrosis transmembrane conductance regulator channels (2016), FASEB J., 30, 1247-1262 .
[Xie 2016] Xie, C.; Cao, X.; Chen, X.; Wang, D.; Zhang, W.K.; Sun, Y.; Hu, W.; Zhou, Z.; Wang, Y.; Huang, P. Mechanosensitivity of wild-type and G551D cystic fibrosis transmembrane conductance regulator (CFTR) controls regulatory volume decrease in simple epithelia (2016), FASEB J., 30, 1579-1589 .
[Wang 2016] Wang, G.; Linsley, R.; Norimatsu, Y. External Zn2+ binding to cysteine-substituted cystic fibrosis transmembrane conductance regulator constructs regulates channel gating and curcumin potentiation (2016), FEBS J., 283, 2458-2475 .
[Zwick 2016] Zwick, M.; Esposito, C.; Hellstern, M.; Seelig, A. How phosphorylation and ATPase activity regulate anion flux though the cystic fibrosis transmembrane conductance regulator (CFTR) (2016), J. Biol. Chem., 291, 14483-14498 .
[Ehrhardt 2016] Ehrhardt, A.; Chung, W.J.; Pyle, L.C.; Wang, W.; Nowotarski, K.; Mulvihill, C.M.; Ramjeesingh, M.; Hong, J.; Velu, S.E.; Lewis, H.A.; Atwell, S.; Aller, S.; Bear, C.E.; Lukacs, G.L.; Kirk, K.L.; Sorscher, E.J. Channel gating regulation by the cystic fibrosis transmembrane conductance regulator (CFTR) first cytosolic loop (2016), J. Biol. Chem., 291, 1854-1865 .
[Wang 2018] Wang, C.; Aleksandrov, A.A.; Yang, Z.; Forouhar, F.; Proctor, E.A.; Kota, P.; An, J.; Kaplan, A.; Khazanov, N.; Boel, G.; Stockwell, B.R.; Senderowitz, H.; Dokholyan, N.V.; Riordan, J.R.; Brouillette, C.G.; Hunt, J.F. Ligand binding to a remote site thermodynamically corrects the F508del mutation in the human cystic fibrosis transmembrane conductance regulator (2018), J. Biol. Chem., 293, 17685-17704 .
[Chen 2017] Chen, J.H.; Xu, W.; Sheppard, D.N. Altering intracellular pH reveals the kinetic basis of intraburst gating in the CFTR Cl- channel (2017), J. Physiol., 595, 1059-1076 .